Reaction: DNA-With-Pyrimidine-Dimers (MNXM17375) + H2O (WATER) = DNA-containing-abasic-Sites (MNXM738921)
Not balanced or not checked.
Compounds:
- DNA-With-Pyrimidine-Dimers (MNXM17375; seedM:cpd26904), C20H26N4O21P4*4, charge -4, SMILES [*]OP(=O)([O-])OC[C@H]1O[C@H](N2CNC(=O)C3(C)C2C2(C)C(=O)NC(=O)N([C@@H]4C[C@H](OP(=O)([O-])O[*])[C@@H](COP(=O)([O-])O[*])O4)C32)C[C@@H]1OP(=O)([O-])O[*]
- H2O (WATER; mnx:WATER), H2O, charge 0, SMILES [H]O[H]
- DNA-containing-abasic-Sites (MNXM738921; seedM:cpd26908), C15H22O20P4*4, charge -4, SMILES [*]OP(=O)([O-])OC[C@H]1O[C@@H]([*])C[C@@H]1OP(=O)([O-])OC[C@H]1O[C@@H](O)C[C@@H]1OP(=O)([O-])OC[C@H]1O[C@@H]([*])C[C@@H]1OP(=O)([O-])O[*]

The same reaction in each source database:
- ModelSEED: H2O + DNA-With-Pyrimidine-Dimers = DNA-containing-abasic-Sites

Names: PD-DNA glycosylase; 3.2.2.17-RXN.c; T4-induced UV endonuclease; deoxy-D-ribocyclobutadipyrimidine polynucleotidodeoxyribohydrolase; deoxyribodipyrimidine endonucleosidase; deoxyribonucleate pyrimidine dimer glycosidase; endonuclease V; pyrimidine dimer DNA glycosylase; pyrimidine dimer DNA-glycosylase
EC numbers: 3.2.2.17 (deoxyribodipyrimidine endonucleosidase)
Source identifiers: ModelSEED rxn18016
MetaNetX MNXR174396
